Organism: Bos taurus
Type: enzyme
EC: 3.1.1.4, 3.1.1.5
General function: Involved in calcium ion binding
Specific function: Selectively hydrolyzes arachidonyl phospholipids in the sn-2 position releasing arachidonic acid. Together with its lysophospholipid activity, it is implicated in the initiation of the inflammatory response (By similarity).

Reactions
PC(14:0/20:4(5Z,8Z,11Z,14Z)) + Water <=> Arachidonic acid + LysoPC(14:0)
PE(16:0/16:0) => LysoPE(16:0/0:0)

Associated metabolites
Glycerophosphocholine

Protein: Cytosolic phospholipase A2 (gene PLA2G4A, UniProt A4IFJ5, BMDBP00783)